Ext1 mouse PMID:26491162
Organism: Mus musculus
Type: Gene Ontology causal activity model
Gene products: Ext1

Activities:
1. activity of Ext1 [mutant phenotype: PMID 26491162]
   occurs in: hepatocyte [PMID 26491162]; liver [PMID 26491162]
   is causally upstream of or within heparin proteoglycan metabolic process [mutant phenotype: PMID 26491162] (5-fold reduction of heparan sulfate in whole liver tissue; mice exhibit an 8-fold reduction of heparan sulfate in primary hepatocytes)

2. activity of Ext1 [mutant phenotype: PMID 26491162]
   occurs in: hepatocyte [PMID 26491162]
   is causally upstream of or within response to virus [mutant phenotype: PMID 26491162] (Ad5.FX transduction was abrogated in primary hepatocytes from Ext1HEP mice; Conditional hepatocyte Ext1 gene deletion greatly reduced AAV2 liver transduction following intravenous injection)